AFP (Homo sapiens): relations recorded in Comparative Toxicogenomics Database
Gene-to-gene relations here were derived automatically, often by joining two papers through a shared chemical. They need not mean that one gene acts on the other.

AFP has its expression controlled by BMP4 [PMID 34480604]; EGF [PMID 34480604]; FGF1 [PMID 34480604]; FGF2 [PMID 34480604]; FGF9 [PMID 34480604]; HGF [PMID 34480604]; IGF1 [PMID 27271280]; INHBA [PMID 34480604]; NOG [PMID 27188386]; PPARA [PMID 19710929]; WNT3A [PMID 34480604].
AFP is affected by 17beta-estradiol [PMID 18497072]; 2,2',4,4'-Tetrabromodiphenyl ether [PMID 31675489]; 2,3,7,8-tetrachlorodibenzodioxine [PMID 15644576, 16083274, 19933214, 20106945, 21215274, 28922406 and 1 more]; 2,4,6-tribromophenol [PMID 31675489]; 3,3',5,5'-tetrabromobisphenol A [PMID 31675489]; 4,4'-sulfonyldiphenol [PMID 31601247]; 5-azacytidine [PMID 27590069]; Arsenic Trioxide [PMID 23382965, 33634982]; CHIR 99021 [PMID 31711903, 34480604]; Chorionic gonadotropin [PMID 18497072]; Copper [PMID 20971185]; L-ascorbic acid [PMID 34480604]; L-ascorbic acid 2-phosphate [PMID 34480604]; N-nitrosodiethylamine [PMID 21527772]; XAV939 [PMID 34480604]; aflatoxin B1 [PMID 11133813, 19770486, 20036727, 27153756]; all-trans-retinoic acid [PMID 16619266, 21934132, 25137620, 26272751, 31600526]; arotinoid acid [PMID 34480604]; azaspiracid [PMID 28939011]; belinostat [PMID 26272509]; benzo[a]pyrene [PMID 19770486, 20106945, 20713471, 27901495, 32417428]; benzo[a]pyrene diol epoxide I [PMID 26238291]; benzylpenicillin [PMID 24737281, 26272751]; bis(2-ethylhexyl) phthalate [PMID 37703926]; bisphenol A [PMID 14967926, 17785945, 27271280, 30903817, 30951980, 32145629 and 1 more].
AFP is affected by chlorpromazine [PMID 15924885]; copper(II) sulfate [PMID 19549813]; cortisol [PMID 1708774, 34480604]; cyclosporin A [PMID 20106945, 25562108, 27989131, 33631201]; cylindrospermopsin [PMID 30500929]; decabromodiphenyl ether [PMID 31675489]; dibutyl phthalate [PMID 37703926]; dicrotophos [PMID 28302478]; dorsomorphin [PMID 27188386]; doxorubicin [PMID 29803840]; estriol [PMID 2470397, 18497072]; formaldehyde [PMID 16966304]; gemcitabine [PMID 20531411]; isoniazide [PMID 30008028]; mercury dibromide [PMID 27188386]; methimazole [PMID 29990518]; methylmercury chloride [PMID 23179753, 27188386]; ochratoxin A [PMID 30008028]; panaxydol [PMID 19450571]; paracetamol [PMID 22230336, 30008028]; perfluorooctanoic acid [PMID 36251517]; pesticide [PMID 30678827]; phenol [PMID 16966304]; phenylmercury acetate [PMID 26272509, 27188386]; phenytoin [PMID 14741686, 26272751].
AFP is affected by pirinixic acid [PMID 19710929]; progesterone [PMID 18497072]; simvastatin [PMID 10365819]; sodium arsenite [PMID 19615344, 37682722]; triclosan [PMID 30510588]; tris(2-butoxyethyl) phosphate [PMID 29024780]; urea [PMID 16966304]; valproic acid [PMID 23179753, 25084468, 25137620, 26272751, 27188386, 28001369 and 1 more]; zinc dichloride [PMID 18947441]; zoledronic acid [PMID 28871336].